# L-rhamnose isomerase / sugar isomerase
KEGG ortholog K01820
Symbol: rhaA
EC: 5.3.1.14, 5.3.1.-

## Reactions catalysed
L-Xylulose <=> L-Lyxose (R01906)
L-Rhamnose <=> L-Rhamnulose (R02437)
Kanosamine 6-phosphate <=> Aminofructose 6-phosphate (R06589)

## Pathways
Pentose and glucuronate interconversions (map00040)
Fructose and mannose metabolism (map00051)
Metabolic pathways (map01100)
Microbial metabolism in diverse environments (map01120)

## Functional classification
Enzymes > 5. Isomerases > 5.3  Intramolecular oxidoreductases > 5.3.1  Interconverting aldoses and ketoses, and related compounds > 5.3.1.14  L-rhamnose isomerase

## Cross-references
COG: COG4952
GO: 0008740

## References
Park CS et al. Characterization of a recombinant thermostable L: -rhamnose isomerase from Thermotoga maritima ATCC 43589 and its application in the production of L-lyxose and L-mannose. Biotechnol Lett 32:1947-53 (2010) doi:10.1007/s10529-010-0385-7
